MNXR159807: NTRIRy 1

Reaction: nitrite (MNXM107) + NADPH (MNXM738702) = NADP(+) (MNXM5) + NH4(+) (MNXM729302) + H2O (WATER)
Not balanced or not checked.
Compounds:
- nitrite (MNXM107; chebi:16301), NO2, charge -1, SMILES O=N[O-]
- NADPH (MNXM738702; chebi:57783), C21H26N7O17P3, charge -4, SMILES NC(=O)C1=CN([C@@H]2O[C@H](COP(=O)([O-])OP(=O)([O-])OC[C@H]3O[C@@H](N4C=NC5=C4N=CN=C5N)[C@H](OP(=O)([O-])[O-])[C@@H]3O)[C@@H](O)[C@H]2O)C=CC1
- NADP(+) (MNXM5; chebi:58349), C21H25N7O17P3, charge -3, SMILES NC(=O)C1=CC=C[N+]([C@@H]2O[C@H](COP(=O)([O-])OP(=O)([O-])OC[C@H]3O[C@@H](N4C=NC5=C4N=CN=C5N)[C@H](OP(=O)([O-])[O-])[C@@H]3O)[C@@H](O)[C@H]2O)=C1
- NH4(+) (MNXM729302; chebi:28938), H4N, charge 1, SMILES [H][N+]([H])([H])[H]
- H2O (WATER; mnx:WATER), H2O, charge 0, SMILES [H]O[H]

The same reaction in each source database:
- BiGG NTRIRy_1 (NTRIRy 1): H2O H2O + Nicotinamide adenine dinucleotide phosphate + Ammonium = H+ + Nicotinamide adenine dinucleotide phosphate - reduced + Nitrite
